Dasatinib
Mus musculus, Comparative Toxicogenomics Database, MeSH D000069439

Dasatinib results in decreased secretion of protein:
- Il4 (PMID 18180381)
- Il6 (PMID 17684099)

Dasatinib binds to protein:
- Abl1 (PMID 17684099)

Interactions in context:
- [Dasatinib co-treated with Vorinostat] results in decreased phosphorylation of CRKL protein (PMID 17020995)
- Dasatinib inhibits the reaction [FGF15 protein results in increased phosphorylation of NR1H4 protein] (PMID 29968724)

Effects on cell and tissue processes:
- [Dasatinib co-treated with Vorinostat] results in increased apoptotic process, in B-Lymphocytes, Tumor Cells, Cultured (PMID 17020995)
- [Dasatinib co-treated with (+)-JQ1 compound] inhibits the reaction [[DDR2 protein mutant form co-treated with TRP53 gene mutant form] results in increased cell population proliferation], in Lung (PMID 26206333)
- Dasatinib results in decreased cell population proliferation, in T-Lymphocytes (PMID 17962511)
- Dasatinib results in decreased histamine secretion mediated by immunoglobulin, in Mast Cells (PMID 17684099)
